terbufos
Rattus norvegicus, Comparative Toxicogenomics Database, MeSH C012568

Terbufos metabolite results in decreased activity of protein:
- Ache (PMID 33720374)

Interactions in context:
- zinc chloride inhibits the reaction [terbufos results in increased secretion of HEXB protein] (PMID 15272608)
